TAP2: innate immunity interactions
Curated in InnateDB. Organism: Homo sapiens.

IRF1 interacts with TAP2 (physical association; TAP2 dna). chromatin immunoprecipitation assays, bladder transitional cell carcinoma cell line, PMID 18694960
RELA interacts with TAP2 (physical association; TAP2 dna). chromatin immunoprecipitation assays, bladder transitional cell carcinoma cell line, PMID 18694960